MNXR181209: alcohol dehydrogenase [NAD(P)+]

Reaction: NADH + H(+) + Phellandral = NAD(+) + (-)-thujan-3-ol
Mass and charge balanced.
EC numbers: 1.1.1.71 (alcohol dehydrogenase [NAD(P)(+)])

The same reaction in each source database:
- ModelSEED rxn35873 (alcohol dehydrogenase [NAD(P)+]; ALCOHOL-DEHYDROGENASE-NADP+-RXN.c.metaexp.CPD-12467_CPD-14065_NAD_NADH; alcohol dehydrogenase [NAD(P)]; alcohol:NAD(P)+ oxidoreductase; aldehyde reductase (NADPH/NADH); retinal reductase): NAD + (-)-thujan-3-ol = NADH + H+ + 4-isopropylcyclohexenecarbaldehyde
